HIVEP2: pathway-derived functional interactions
Reactome functional interaction network. Organism: Homo sapiens.

- HIVEP2 is acted on by [expression control] SPI1, ZNF263.